Organism: Homo sapiens

Regulation collected from pathway and interaction resources:
1. AR (Androgen receptor) regulates transcription of [this gene product] [HTRIdb; PMID 20610535]
2. FOXO3 (Forkhead box protein O3) induces transcription of [this gene product] [TFactS; PMID 18239069]
3. Binding partners, no direction known: PCSK2 [HPRD, SPIKE; PMID 11439082, 7722516, 16713569]; UBQLN4 [HPRD, Lit-BM-17, SPIKE; PMID 16713569, 16169070]

Intercellular roles and location: ecm, extracellular, intracellular, secreted

Target: SCG5
Identifier: P05408
Protein name: Neuroendocrine protein 7B2